Organism: Drosophila melanogaster
Source: DroID transcription factor to gene interactions

Targets from REDfly-18-JAN-11 (6):
- lz (lozenge)
- PPO1 (Prophenoloxidase 1)
- Hand (hand)
- Fbp1 (Fat body protein 1)
- Adh (Alcohol dehydrogenase)
- Yp1 (Yolk protein 1)

Transcription factor: srp (serpent)
